Pdgfd (MGI:MGI:1919035)
Organism: Mus musculus
Type: Gene Ontology causal activity model

Annotated activities:
- Pdgfd acts causally upstream of or within regulation of peptidyl-tyrosine phosphorylation [direct assay: PMID 11940581]
- Pdgfd acts causally upstream of or within cellular response to amino acid stimulus (occurs in liver) [direct assay: PMID 20548288]
- Pdgfd has platelet-derived growth factor receptor binding [sequence orthology: PMID 11331882]
Other statements:
- Pdgfd (located in extracellular region) [sequence orthology: PMID 11331882]